testosterone (Homo sapiens): relations recorded in HumanCyc
The pairs below are inferred automatically from reactions and complexes. Any citations are for those, not for the pair itself.

testosterone is used to produce adenosine 3',5'-bismonophosphate(4-) [PMID 1588921, 16399349]; androst-4-ene-3,17-dione [PMID 10049998]; testosterone sulfate(1-).
testosterone reacts with 3'-phosphonato-5'-adenylyl sulfate(4-) [PMID 1588921, 16399349].